# C2b-C6a:C2b+*+*-*+O6a+O6a:C8y-C8y
KEGG reaction class RC00494 (atom-type changes at the reaction centre, the different atoms and the matched atoms)

## Substrate-product pairs
  4-Hydroxybenzoate / 4-Coumarate
  Benzoate / trans-Cinnamate
  (Z)-4-(2-Hydroxy-5-sulfonatophenyl)-2-oxo-3-butenoate / 5-Sulfosalicylate
  4-(3-Hydroxy-2-naphthyl)-2-oxobut-3-enoic acid / 3-Hydroxy-2-naphthoate

## Reactions
  4-Hydroxybenzoate + Acetate + NADH + H+ <=> 4-Coumarate + 2 H2O + NAD+ (R01308)
  Benzoate + Acetate + NADH + H+ <=> trans-Cinnamate + 2 H2O + NAD+ (R01426)
  (Z)-4-(2-Hydroxy-5-sulfonatophenyl)-2-oxo-3-butenoate + 2 H2O <=> 5-Sulfosalicylate + Pyruvate (R07685)
  4-(3-Hydroxy-2-naphthyl)-2-oxobut-3-enoic acid + 2 H2O <=> 3-Hydroxy-2-naphthoate + Pyruvate (R07692)

## Pathways
  Polycyclic aromatic hydrocarbon degradation (rn00624)
  Naphthalene degradation (rn00626)
  Biosynthesis of various alkaloids (rn00996)
  Metabolic pathways (rn01100)
  Biosynthesis of secondary metabolites (rn01110)
  Microbial metabolism in diverse environments (rn01120)
